SOX1
Organism: Homo sapiens
Identifier: O00570
Protein name: Transcription factor SOX-1

Regulation collected from pathway and interaction resources:
1. NANOG (Homeobox protein NANOG) induces transcription of SOX1 [NTNU.Curated, TRRUST, DoRothEA confidence D; PMID 22378194]
2. hsa-miR-155-5p targets the mRNA of SOX1 [miRTarBase; PMID 32675943, 34876142]
3. Binding partners, no direction known: CTNNB1 [CancerCellMap, HPRD, NetPath; PMID 15110721]; EPS8 [Cui2007, Wang]

Intercellular roles and location: intracellular, transmembrane
NetPath pathways: Wnt